 aminodeoxychorismate lyase (Aminodeoxychorismate lyase, pabC, UniProt P28305)

Organism: Escherichia coli K-12
EC: 4.1.3.38

Function
Involved in 4-amino-4-deoxychorismate lyase activity. Converts 4-amino-4-deoxychorismate into 4-aminobenzoate (PABA) and pyruvate.

Reactions catalysed
4-amino-4-deoxychorismate => Pyruvic acid + Hydrogen Ion + p-Aminobenzoic acid